Target: MCOLN2
Organism: Homo sapiens
Identifier: Q8IZK6
Protein name: Mucolipin-2

Regulation collected from pathway and interaction resources:
1. MCOLN1 (Mucolipin-1) activates MCOLN2 [HINT, TRIP; PMID 33961781, 35271311, 16606612, 19557826, 19885840, 20736310]
2. FOXP3 (Forkhead box protein P3) regulates transcription of MCOLN2 [HTRIdb; PMID 20554955]

Intercellular roles and location: intracellular, ion channel, peripheral, plasma membrane, receptor, transmembrane, transporter